# Clindamycin palmitate hydrochloride (JAN/USP)
KEGG drug D01990
Also called: Cleocin pediatric (TN)

Properties
  Formula: C34H63ClN2O6S. HCl
  Exact mass: 698.3862
  Mol weight: 699.85

Efficacy
  Antibacterial, Protein biosynthesis inhibitor

Diseases
  Infections due to susceptible strains of streptococci
  Infections due to susceptible strains of staphylococci

Targets
  50S ribosomal subunit

Pathways of the targets
  Ribosome (ko03010)

Class
  Antibacterial
  DG01578  Lincosamide antibiotic

Classification
  Anatomical Therapeutic Chemical (ATC) classification > D DERMATOLOGICALS > D10 ANTI-ACNE PREPARATIONS > D10A ANTI-ACNE PREPARATIONS FOR TOPICAL USE > D10AF Antiinfectives for treatment of acne > D10AF01 Clindamycin
  Anatomical Therapeutic Chemical (ATC) classification > G GENITO URINARY SYSTEM AND SEX HORMONES > G01 GYNECOLOGICAL ANTIINFECTIVES AND ANTISEPTICS > G01A ANTIINFECTIVES AND ANTISEPTICS, EXCL. COMBINATIONS WITH CORTICOSTEROIDS > G01AA Antibiotics > G01AA10 Clindamycin
  Anatomical Therapeutic Chemical (ATC) classification > J ANTIINFECTIVES FOR SYSTEMIC USE > J01 ANTIBACTERIALS FOR SYSTEMIC USE > J01F MACROLIDES, LINCOSAMIDES AND STREPTOGRAMINS > J01FF Lincosamides > J01FF01 Clindamycin
  USP drug classification > Antibacterials > Antibacterials, Other > Clindamycin
  USP drug classification > Dermatological Agents > Topical Anti-infectives > Antibacterials, Dermatological > Clindamycin
  Drug groups > Antibacterial > DG01578  Lincosamide antibiotic > DG00435  Clindamycin
  Drug classes > Antibacterial > DG01578  Lincosamide antibiotic
  Antimicrobials > Antibacterials > Protein biosynthesis inhibitor > Lincosamide
  Prodrugs [br08324.html]

Comment
  Semisynthetic lincosamide
  Active form of prodrug: Clindamycin
  ATC code: D10AF01 G01AA10 J01FF01
  Chemical structure group: DG00435
  Product (DG00435): D00277<US> D01073<JP/US> D01990<US> D02132<JP/US>

Cross-references
  CAS: 25507-04-4
  PubChem: 7849052
  ChEBI: 34647
  LigandBox: D01990
  NIKKAJI: J243.798H
